Reaction: ammonium:acceptor oxidoreductase (ATP-forming)
KEGG reaction R00283

Equation
Acceptor + Ammonia + H2O + 2 Orthophosphate + 2 ADP <=> Hydroxylamine + Reduced acceptor + 2 ATP + 2 H2O

Compounds
  H2O (C00001, H2O)
  ATP (C00002, C10H16N5O13P3)
  ADP (C00008, C10H15N5O10P2)
  Orthophosphate (C00009, H3PO4)
  Ammonia (C00014, NH3)
  Acceptor (C00028)
  Reduced acceptor (C00030)
  Hydroxylamine (C00192, NH3O)

Substrate-product pairs
  ATP / ADP (RC00002)
  Ammonia / Hydroxylamine (RC02797)

Enzymes
  1.3.99.16 isoquinoline 1-oxidoreductase (EC 1.3.7.8)
  Transferred to (EC 1.3.99.15)
